Phospholipid metabolism: steps and enzymes across species (part 1 of 2)

Class: Lipid metabolism. Curated in 655 organisms.

Members:
- Phosphate acyltransferase (EC 2.3.1.274), 570 proteins: a fatty acyl-[ACP] + phosphate = an acyl phosphate + holo-[ACP]
- Glycerol-3-phosphate acyltransferase (EC 2.3.1.275), 425 proteins: an acyl phosphate + sn-glycerol 3-phosphate = a 1-acyl-sn-glycero-3-phosphate + phosphate
- Glycerol-3-phosphate acyltransferase (EC 2.3.1.15, 2.3.1.n5), 41 proteins: sn-glycerol 3-phosphate + an acyl-CoA = a 1-acyl-sn-glycero-3-phosphate + CoA; a fatty acyl-[ACP] + sn-glycerol 3-phosphate = a 1-acyl-sn-glycero-3-phosphate + holo-[ACP]
- Glycerol-3-phosphate acyltransferase 1 (EC 2.3.1.275), 15 proteins: an acyl phosphate + sn-glycerol 3-phosphate = a 1-acyl-sn-glycero-3-phosphate + phosphate
- Glycerol-3-phosphate acyltransferase 2 (EC 2.3.1.275), 15 proteins: an acyl phosphate + sn-glycerol 3-phosphate = a 1-acyl-sn-glycero-3-phosphate + phosphate
- Phospholipid phosphatase 1 (EC 3.1.3.-, 3.1.3.106, 3.1.3.4, 3.6.1.75), 5 proteins: a 1,2-diacyl-sn-glycero-3-phosphate + H2O = a 1,2-diacyl-sn-glycerol + phosphate; 1,2-dihexadecanoyl-sn-glycero-3-phosphate + H2O = 1,2-dihexadecanoyl-sn-glycerol + phosphate; 1,2-di-(9Z-octadecenoyl)-sn-glycero-3-phosphate + H2O = 1,2-di-(9Z-octadecenoyl)-sn-glycerol + phosphate; a monoacyl-sn-glycero-3-phosphate + H2O = a monoacylglycerol + phosphate; (9Z)-octadecenoyl-sn-glycero-3-phosphate + H2O = (9Z-octadecenoyl)-glycerol + phosphate; a 1-acyl-sn-glycero-3-phosphate + H2O = a 1-acyl-sn-glycerol + phosphate; 1-(9Z-octadecenoyl)-sn-glycero-3-phosphate + H2O = 1-(9Z-octadecenoyl)-sn-glycerol + phosphate; a 1,2-diacyl-sn-glycerol 3-diphosphate + H2O = a 1,2-diacyl-sn-glycero-3-phosphate + phosphate + H(+); sphing-4-enine 1-phosphate + H2O = sphing-4-enine + phosphate; an N-acylsphing-4-enine 1-phosphate + H2O = an N-acylsphing-4-enine + phosphate; N-(octanoyl)-sphing-4-enine-1-phosphate + H2O = N-octanoylsphing-4-enine + phosphate; N-(9Z-octadecenoyl)-ethanolamine phosphate + H2O = N-(9Z-octadecenoyl) ethanolamine + phosphate; 1-hexadecanoyl-2-(9Z-octadecenoyl)-sn-glycero-3-phosphate + H2O = 1-hexadecanoyl-2-(9Z-octadecenoyl)-sn-glycerol + phosphate
- Lysophospholipid acyltransferase 5 (EC 2.3.1.-, 2.3.1.23, 2.3.1.n7, 2.3.1.n6), 5 proteins: a 1-acyl-sn-glycero-3-phosphocholine + an acyl-CoA = a 1,2-diacyl-sn-glycero-3-phosphocholine + CoA; a 1-acyl-sn-glycero-3-phosphoethanolamine + an acyl-CoA = a 1,2-diacyl-sn-glycero-3-phosphoethanolamine + CoA; a 1-acyl-sn-glycero-3-phospho-L-serine + an acyl-CoA = a 1,2-diacyl-sn-glycero-3-phospho-L-serine + CoA; (9Z,12Z)-octadecadienoyl-CoA + a 1-acyl-sn-glycero-3-phosphocholine = 1-acyl-2-(9Z,12Z)-octadecadienoyl-sn-glycero-3-phosphocholine + CoA; a 1-acyl-sn-glycero-3-phosphocholine + (5Z,8Z,11Z,14Z)-eicosatetraenoyl-CoA = 1-acyl-2-(5Z,8Z,11Z,14Z-eicosatetraenoyl)-sn-glycero-3-phosphocholine + CoA; dodecanoyl-CoA + 1-hexadecanoyl-sn-glycero-3-phosphocholine = 1-hexadecanoyl-2-dodecanoyl-sn-glycero-3-phosphocholine + CoA; octadecanoyl-CoA + 1-hexadecanoyl-sn-glycero-3-phosphocholine = 1-hexadecanoyl-2-octadecanoyl-sn-glycero-3-phosphocholine + CoA; 1-dodecanoyl-sn-glycero-3-phosphocholine + hexadecanoyl-CoA = 1-dodecanoyl-2-hexadecanoyl-sn-glycero-3-phosphocholine + CoA; 1-tetradecanoyl-sn-glycero-3-phosphocholine + hexadecanoyl-CoA = 1-tetradecanoyl-2-hexadecanoyl-sn-glycero-3-phosphocholine + CoA; 1-hexadecanoyl-sn-glycero-3-phosphocholine + hexadecanoyl-CoA = 1,2-dihexadecanoyl-sn-glycero-3-phosphocholine + CoA; 1-octadecanoyl-sn-glycero-3-phosphocholine + hexadecanoyl-CoA = 1-octadecanoyl-2-hexadecanoyl-sn-glycero-3-phosphocholine + CoA; 1-(9Z-octadecenoyl)-sn-glycero-3-phosphocholine + hexadecanoyl-CoA = 1-(9Z-octadecenoyl)-2-hexadecanoyl-sn-glycero-3-phosphocholine + CoA; (9Z)-hexadecenoyl-CoA + 1-hexadecanoyl-sn-glycero-3-phosphocholine = 1-hexadecanoyl-2-(9Z-hexadecenoyl)-sn-glycero-3-phosphocholine + CoA; 1-hexadecanoyl-sn-glycero-3-phosphocholine + (9Z)-octadecenoyl-CoA = 1-hexadecanoyl-2-(9Z-octadecenoyl)-sn-glycero-3-phosphocholine + CoA; (9Z,12Z)-octadecadienoyl-CoA + 1-hexadecanoyl-sn-glycero-3-phosphocholine = 1-hexadecanoyl-2-(9Z,12Z-octadecadienoyl)-sn-glycero-3-phosphocholine + CoA; 1-dodecanoyl-sn-glycero-3-phosphocholine + (5Z,8Z,11Z,14Z)-eicosatetraenoyl-CoA = 1-dodecanoyl-2-(5Z,8Z,11Z,14Z)-eicosatetraenoyl-sn-glycero-3-phosphocholine + CoA; (5Z,8Z,11Z,14Z)-eicosatetraenoyl-CoA + 1-hexadecanoyl-sn-glycero-3-phosphocholine = 1-hexadecanoyl-2-(5Z,8Z,11Z,14Z-eicosatetraenoyl)-sn-glycero-3-phosphocholine + CoA; 1-octadecanoyl-sn-glycero-3-phosphocholine + (5Z,8Z,11Z,14Z)-eicosatetraenoyl-CoA = 1-octadecanoyl-2-(5Z,8Z,11Z,14Z-eicosatetraenoyl)-sn-glycero-3-phosphocholine + CoA; 1-eicosanoyl-sn-glycero-3-phosphocholine + (5Z,8Z,11Z,14Z)-eicosatetraenoyl-CoA = 1-eicosanoyl-2-(5Z,8Z,11Z,14Z)-eicosatetraenoyl-sn-glycero-3-phosphocholine + CoA; 1-(9Z-octadecenoyl)-sn-glycero-3-phosphocholine + (9Z)-octadecenoyl-CoA = 1,2-di-(9Z-octadecenoyl)-sn-glycero-3-phosphocholine + CoA; 1-(9Z-octadecenoyl)-sn-glycero-3-phosphocholine + (9Z,12Z)-octadecadienoyl-CoA = 1-(9Z)-octadecenoyl-2-(9Z,12Z)-octadecadienoyl-sn-glycero-3-phosphocholine + CoA; 1-(9Z-octadecenoyl)-sn-glycero-3-phosphocholine + (5Z,8Z,11Z,14Z)-eicosatetraenoyl-CoA = 1-(9Z)-octadecenoyl-2-(5Z,8Z,11Z,14Z)-icosatetraenoyl-sn-glycero-3-phosphocholine + CoA; a 1-acyl-sn-glycero-3-phosphoethanolamine + (9Z,12Z)-octadecadienoyl-CoA = 1-acyl-2-(9Z,12Z)-octadecadienoyl-sn-glycero-3-phosphoethanolamine + CoA; 1-(9Z-octadecenoyl)-sn-glycero-3-phosphoethanolamine + (9Z,12Z)-octadecadienoyl-CoA = 1-(9Z)-octadecenoyl-2-(9Z,12Z)-octadecadienoyl-sn-glycero-3-phosphoethanolamine + CoA; 1-(10Z-heptadecenoyl)-sn-glycero-3-phosphoethanolamine + (9Z,12Z)-octadecadienoyl-CoA = 1-(10Z-heptadecenoyl)-2-(9Z,12Z-octadecadienoyl)-sn-glycero-3-phosphoethanolamine + CoA; a 1-acyl-sn-glycero-3-phosphoethanolamine + (5Z,8Z,11Z,14Z)-eicosatetraenoyl-CoA = 1-acyl-2-(5Z,8Z,11Z,14Z)-eicosatetraenoyl-sn-glycero-3-phosphoethanolamine + CoA; 1-hexadecanoyl-sn-glycero-3-phosphoethanolamine + (5Z,8Z,11Z,14Z)-eicosatetraenoyl-CoA = 1-hexadecanoyl-2-(5Z,8Z,11Z,14Z-eicosatetraenoyl)-sn-glycero-3-phosphoethanolamine + CoA; 1-(9Z-octadecenoyl)-sn-glycero-3-phosphoethanolamine + (5Z,8Z,11Z,14Z)-eicosatetraenoyl-CoA = 1-(9Z)-octadecenoyl-2-(5Z,8Z,11Z,14Z)-eicosatetraenoyl-sn-glycero-3-phosphoethanolamine + CoA; 1-(10Z-heptadecenoyl)-sn-glycero-3-phosphoethanolamine + (5Z,8Z,11Z,14Z)-eicosatetraenoyl-CoA = 1-(10Z-heptadecenoyl)-2-(5Z,8Z,11Z,14Z-eicosatetraenoyl)-sn-glycero-3-phosphoethanolamine + CoA; a 1-O-(1Z-alkenyl)-sn-glycero-3-phosphoethanolamine + (5Z,8Z,11Z,14Z)-eicosatetraenoyl-CoA = 1-O-(1Z)-alkenyl-2-(5Z,8Z,11Z,14Z)-eicosatetraenoyl-sn-glycero-3-phosphoethanolamine + CoA; a 1-acyl-sn-glycero-3-phospho-L-serine + (9Z,12Z)-octadecadienoyl-CoA = 1-acyl-2-(9Z,12Z-octadecadienoyl)-sn-glycero-3-phospho-L-serine + CoA; a 1-acyl-sn-glycero-3-phospho-L-serine + (5Z,8Z,11Z,14Z)-eicosatetraenoyl-CoA = 1-acyl-2-(5Z,8Z,11Z,14Z-eicosatetraenoyl)-sn-glycero-3-phospho-L-serine + CoA; 1-hexadecanoyl-sn-glycero-3-phospho-L-serine + (9Z)-octadecenoyl-CoA = 1-hexadecanoyl-2-(9Z-octadecenoyl)-sn-glycero-3-phospho-L-serine + CoA; 1-(9Z-octadecenoyl)-sn-glycero-3-phospho-L-serine + (9Z)-octadecenoyl-CoA = 1,2-di-(9Z)-octadecenoyl-sn-glycero-3-phospho-L-serine + CoA; 1-hexadecanoyl-sn-glycero-3-phospho-L-serine + (9Z,12Z)-octadecadienoyl-CoA = 1-hexadecanoyl-2-(9Z,12Z-octadecadienoyl)-sn-glycero-3-phospho-L-serine + CoA; 1-(9Z-octadecenoyl)-sn-glycero-3-phospho-L-serine + (9Z,12Z)-octadecadienoyl-CoA = 1-(9Z-octadecenoyl)-2-(9Z,12Z-octadienoyl)-sn-glycero-3-phospho-L-serine + CoA; 1-hexadecanoyl-sn-glycero-3-phospho-L-serine + (5Z,8Z,11Z,14Z)-eicosatetraenoyl-CoA = 1-hexadecanoyl-2-(5Z,8Z,11Z,14Z-eicosatetraenoyl)-sn-glycero-3-phospho-L-serine + CoA; 1-(9Z-octadecenoyl)-sn-glycero-3-phospho-L-serine + (5Z,8Z,11Z,14Z)-eicosatetraenoyl-CoA = 1-(9Z-octadecenoyl)-2-(5Z,8Z,11Z,14Z-eicosatetraenoyl)-sn-glycero-3-phospho-L-serine + CoA
- Archaetidylinositol phosphate synthase (EC 2.7.8.39), 4 proteins: CDP-2,3-bis-O-(phytanyl)-sn-glycerol + 1D-myo-inositol 3-phosphate = saturated 1-archaetidyl-1D-myo-inositol 3-phosphate + CMP + H(+)
- Phospholipid phosphatase 2 (EC 3.1.3.-, 3.1.3.4), 4 proteins: a 1,2-diacyl-sn-glycero-3-phosphate + H2O = a 1,2-diacyl-sn-glycerol + phosphate; 1,2-dihexadecanoyl-sn-glycero-3-phosphate + H2O = 1,2-dihexadecanoyl-sn-glycerol + phosphate; 1,2-di-(9Z-octadecenoyl)-sn-glycero-3-phosphate + H2O = 1,2-di-(9Z-octadecenoyl)-sn-glycerol + phosphate; a monoacyl-sn-glycero-3-phosphate + H2O = a monoacylglycerol + phosphate; (9Z)-octadecenoyl-sn-glycero-3-phosphate + H2O = (9Z-octadecenoyl)-glycerol + phosphate; sphing-4-enine 1-phosphate + H2O = sphing-4-enine + phosphate; an N-acylsphing-4-enine 1-phosphate + H2O = an N-acylsphing-4-enine + phosphate; N-(octanoyl)-sphing-4-enine-1-phosphate + H2O = N-octanoylsphing-4-enine + phosphate; N-(9Z-octadecenoyl)-ethanolamine phosphate + H2O = N-(9Z-octadecenoyl) ethanolamine + phosphate
- Phospholipid phosphatase 3 (EC 3.1.3.-, 3.1.3.4), 4 proteins: a 1,2-diacyl-sn-glycero-3-phosphate + H2O = a 1,2-diacyl-sn-glycerol + phosphate; 1,2-dihexadecanoyl-sn-glycero-3-phosphate + H2O = 1,2-dihexadecanoyl-sn-glycerol + phosphate; 1,2-di-(9Z-octadecenoyl)-sn-glycero-3-phosphate + H2O = 1,2-di-(9Z-octadecenoyl)-sn-glycerol + phosphate; a monoacyl-sn-glycero-3-phosphate + H2O = a monoacylglycerol + phosphate; (9Z)-octadecenoyl-sn-glycero-3-phosphate + H2O = (9Z-octadecenoyl)-glycerol + phosphate; sphing-4-enine 1-phosphate + H2O = sphing-4-enine + phosphate; an N-acylsphing-4-enine 1-phosphate + H2O = an N-acylsphing-4-enine + phosphate; N-(octanoyl)-sphing-4-enine-1-phosphate + H2O = N-octanoylsphing-4-enine + phosphate; N-(9Z-octadecenoyl)-ethanolamine phosphate + H2O = N-(9Z-octadecenoyl) ethanolamine + phosphate
- Lysophosphatidylcholine acyltransferase 2 (EC 2.3.1.23, 2.3.1.51, 2.3.1.25, 2.3.1.67), 4 proteins: a 1-acyl-sn-glycero-3-phosphocholine + an acyl-CoA = a 1,2-diacyl-sn-glycero-3-phosphocholine + CoA; a 1-O-alkyl-sn-glycero-3-phosphocholine + acetyl-CoA = a 1-O-alkyl-2-acetyl-sn-glycero-3-phosphocholine + CoA; a 1-acyl-sn-glycero-3-phosphate + an acyl-CoA = a 1,2-diacyl-sn-glycero-3-phosphate + CoA; a 1-O-(1Z-alkenyl)-sn-glycero-3-phosphocholine + an acyl-CoA = a 1-O-(1Z-alkenyl)-2-acyl-sn-glycero-3-phosphocholine + CoA; 1-hexadecanoyl-sn-glycero-3-phosphate + (9Z)-octadecenoyl-CoA = 1-hexadecanoyl-2-(9Z-octadecenoyl)-sn-glycero-3-phosphate + CoA; 1-(9Z-octadecenoyl)-sn-glycero-3-phosphate + (9Z)-octadecenoyl-CoA = 1,2-di-(9Z-octadecenoyl)-sn-glycero-3-phosphate + CoA; 1-(9Z-octadecenoyl)-sn-glycero-3-phosphate + hexadecanoyl-CoA = 1-(9Z)-octadecenoyl-2-hexadecanoyl-sn-glycero-3-phosphate + CoA; 1-heptadecanoyl-sn-glycero-3-phosphate + (9Z)-octadecenoyl-CoA = 1-heptadecanoyl-2-(9Z)-octadecenoyl-sn-glycero-3-phosphate + CoA; 1-octadecanoyl-sn-glycero-3-phosphate + (9Z)-octadecenoyl-CoA = 1-octadecanoyl-2-(9Z-octadecenoyl)-sn-glycero-3-phosphate + CoA; heptadecanoyl-CoA + 1-(9Z-octadecenoyl)-sn-glycero-3-phosphate = 1-(9Z)-octadecenoyl-2-heptadecanoyl-sn-glycero-3-phosphate + CoA; 1-(9Z-octadecenoyl)-sn-glycero-3-phosphate + (9Z,12Z)-octadecadienoyl-CoA = 1-(9Z)-octadecenoyl-2-(9Z,12Z)-octadecadienoyl-sn-glycero-3-phosphate + CoA; 1-(9Z-octadecenoyl)-sn-glycero-3-phosphate + tetradecanoyl-CoA = 1-(9Z)-octadecenoyl-2-tetradecanoyl-sn-glycero-3-phosphate + CoA; pentadecanoyl-CoA + 1-(9Z-octadecenoyl)-sn-glycero-3-phosphate = 1-(9Z)-octadecenoyl-2-pentadecanoyl-sn-glycero-3-phosphate + CoA; nonadecanoyl-CoA + 1-(9Z-octadecenoyl)-sn-glycero-3-phosphate = 1-(9Z)-octadecenoyl-2-nonadecanoyl-sn-glycero-3-phosphate + CoA; 1-hexadecanoyl-sn-glycero-3-phosphocholine + (9Z)-octadecenoyl-CoA = 1-hexadecanoyl-2-(9Z-octadecenoyl)-sn-glycero-3-phosphocholine + CoA; 1-O-hexadecyl-sn-glycero-3-phosphocholine + acetyl-CoA = 1-O-hexadecyl-2-acetyl-sn-glycero-3-phosphocholine + CoA; 1-O-octadecyl-sn-glycero-3-phosphocholine + acetyl-CoA = 1-O-octadecyl-2-acetyl-sn-glycero-3-phosphocholine + CoA; 1-hexadecanoyl-sn-glycero-3-phosphocholine + acetyl-CoA = 1-hexadecanoyl-2-acetyl-sn-glycero-3-phosphocholine + CoA; 1-octadecanoyl-sn-glycero-3-phosphocholine + acetyl-CoA = 1-octadecanoyl-2-acetyl-sn-glycero-3-phosphocholine + CoA; a 1-O-(1Z-alkenyl)-sn-glycero-3-phosphocholine + acetyl-CoA = 1-O-(1Z)-alkenyl-2-acetyl-sn-glycero-3-phosphocholine + CoA; 1-O-octadecyl-sn-glycero-3-phosphocholine + (5Z,8Z,11Z,14Z)-eicosatetraenoyl-CoA = 1-O-octadecyl-2-(5Z,8Z,11Z,14Z)-eicosatetraenoyl-sn-glycero-3-phosphocholine + CoA
- Lysophosphatidylcholine acyltransferase 1 (EC 2.3.1.23, 2.3.1.51, 2.3.1.25, 2.3.1.67), 4 proteins: a 1-acyl-sn-glycero-3-phosphocholine + an acyl-CoA = a 1,2-diacyl-sn-glycero-3-phosphocholine + CoA; a 1-O-alkyl-sn-glycero-3-phosphocholine + acetyl-CoA = a 1-O-alkyl-2-acetyl-sn-glycero-3-phosphocholine + CoA; a 1-acyl-sn-glycero-3-phosphate + an acyl-CoA = a 1,2-diacyl-sn-glycero-3-phosphate + CoA; a 1-O-(1Z-alkenyl)-sn-glycero-3-phosphocholine + an acyl-CoA = a 1-O-(1Z-alkenyl)-2-acyl-sn-glycero-3-phosphocholine + CoA; 1-acyl-sn-glycero-3-phospho-(1'-sn-glycerol) + an acyl-CoA = a 1,2-diacyl-sn-glycero-3-phospho-(1'-sn-glycerol) + CoA; 1-hexadecanoyl-sn-glycero-3-phosphocholine + hexadecanoyl-CoA = 1,2-dihexadecanoyl-sn-glycero-3-phosphocholine + CoA; 1-O-hexadecyl-sn-glycero-3-phosphocholine + hexadecanoyl-CoA = 1-O-hexadecyl-2-hexadecanoyl-sn-glycero-3-phosphocholine + CoA; a 1-O-(1Z-alkenyl)-sn-glycero-3-phosphocholine + hexadecanoyl-CoA = 1-O-(1Z)-alkenyl-2-hexadecanoyl-sn-glycero-3-phosphocholine + CoA; 1-hexadecanoyl-sn-glycero-3-phospho-(1'-sn-glycerol) + hexadecanoyl-CoA = 1,2-dihexadecanoyl-sn-glycero-3-phospho-(1'-sn-glycerol) + CoA; 1-dodecanoyl-sn-glycero-3-phosphocholine + hexadecanoyl-CoA = 1-dodecanoyl-2-hexadecanoyl-sn-glycero-3-phosphocholine + CoA; 1-tetradecanoyl-sn-glycero-3-phosphocholine + hexadecanoyl-CoA = 1-tetradecanoyl-2-hexadecanoyl-sn-glycero-3-phosphocholine + CoA; 1-O-octadecyl-sn-glycero-3-phosphocholine + hexadecanoyl-CoA = 1-O-octadecyl-2-hexadecanoyl-sn-glycero-3-phosphocholine + CoA; 1-octadecanoyl-sn-glycero-3-phosphocholine + hexadecanoyl-CoA = 1-octadecanoyl-2-hexadecanoyl-sn-glycero-3-phosphocholine + CoA; 1-(9Z-octadecenoyl)-sn-glycero-3-phosphocholine + hexadecanoyl-CoA = 1-(9Z-octadecenoyl)-2-hexadecanoyl-sn-glycero-3-phosphocholine + CoA; 1-eicosanoyl-sn-glycero-3-phosphocholine + hexadecanoyl-CoA = 1-eicosanoyl-2-hexadecanoyl-sn-glycero-3-phosphocholine + CoA; hexanoyl-CoA + 1-hexadecanoyl-sn-glycero-3-phosphocholine = 1-hexadecanoyl-2-hexanoyl-sn-glycero-3-phosphocholine + CoA; octanoyl-CoA + 1-hexadecanoyl-sn-glycero-3-phosphocholine = 1-hexadecanoyl-2-octanoyl-sn-glycero-3-phosphocholine + CoA; decanoyl-CoA + 1-hexadecanoyl-sn-glycero-3-phosphocholine = 1-hexadecanoyl-2-decanoyl-sn-glycero-3-phosphocholine + CoA; dodecanoyl-CoA + 1-hexadecanoyl-sn-glycero-3-phosphocholine = 1-hexadecanoyl-2-dodecanoyl-sn-glycero-3-phosphocholine + CoA; tetradecanoyl-CoA + 1-hexadecanoyl-sn-glycero-3-phosphocholine = 1-hexadecanoyl-2-tetradecanoyl-sn-glycero-3-phosphocholine + CoA; 1-hexadecanoyl-sn-glycero-3-phosphocholine + (9Z)-octadecenoyl-CoA = 1-hexadecanoyl-2-(9Z-octadecenoyl)-sn-glycero-3-phosphocholine + CoA; (9Z,12Z)-octadecadienoyl-CoA + 1-hexadecanoyl-sn-glycero-3-phosphocholine = 1-hexadecanoyl-2-(9Z,12Z-octadecadienoyl)-sn-glycero-3-phosphocholine + CoA; (4Z,7Z,10Z,13Z,16Z,19Z)-docosahexaenoyl-CoA + 1-hexadecanoyl-sn-glycero-3-phosphocholine = 1-hexadecanoyl-2-(4Z,7Z,10Z,13Z,16Z,19Z-docosahexaenoyl)-sn-glycero-3-phosphocholine + CoA; 1-hexadecanoyl-sn-glycero-3-phosphocholine + acetyl-CoA = 1-hexadecanoyl-2-acetyl-sn-glycero-3-phosphocholine + CoA; eicosanoyl-CoA + 1-hexadecanoyl-sn-glycero-3-phosphocholine = 1-hexadecanoyl-2-eicosanoyl-sn-glycero-3-phosphocholine + CoA; 1-O-hexadecyl-sn-glycero-3-phosphocholine + acetyl-CoA = 1-O-hexadecyl-2-acetyl-sn-glycero-3-phosphocholine + CoA; a 1-acyl-sn-glycero-3-phosphocholine + hexadecanoyl-CoA = 1-acyl-2-hexadecanoyl-sn-glycero-3-phosphocholine + CoA; a 1-acyl-sn-glycero-3-phosphate + hexadecanoyl-CoA = 1-acyl-2-hexadecanoyl-sn-glycero-3-phosphate + CoA; 1-acyl-sn-glycero-3-phospho-(1'-sn-glycerol) + hexadecanoyl-CoA = 1-acyl-2-hexadecanoyl-sn-glycero-3-phospho-(1'-sn-glycerol) + CoA
- Membrane-bound glycerophospholipid O-acyltransferase 2 (EC 2.3.1.-, 2.3.1.51, 2.3.1.23, 2.3.1.n7), 3 proteins: a 1-acyl-sn-glycero-3-phosphocholine + an acyl-CoA = a 1,2-diacyl-sn-glycero-3-phosphocholine + CoA; a 1-acyl-sn-glycero-3-phosphoethanolamine + an acyl-CoA = a 1,2-diacyl-sn-glycero-3-phosphoethanolamine + CoA; a 1-acyl-sn-glycero-3-phosphate + an acyl-CoA = a 1,2-diacyl-sn-glycero-3-phosphate + CoA; (9Z)-hexadecenoyl-CoA + 1-hexadecanoyl-sn-glycero-3-phosphocholine = 1-hexadecanoyl-2-(9Z-hexadecenoyl)-sn-glycero-3-phosphocholine + CoA; 1-hexadecanoyl-sn-glycero-3-phosphoethanolamine + (9Z)-octadecenoyl-CoA = 1-hexadecanoyl-2-(9Z-octadecenoyl)-sn-glycero-3-phosphoethanolamine + CoA; 1-hexadecanoyl-sn-glycero-3-phosphoethanolamine + (9Z)-hexadecenoyl-CoA = 1-hexadecanoyl-2-(9Z)-hexadecenoyl-sn-glycero-3-phosphoethanolamine + CoA; 1-(9Z-octadecenoyl)-sn-glycero-3-phospho-L-serine + hexadecanoyl-CoA = 1-(9Z)-octadecenoyl-2-hexadecanoyl-sn-glycero-3-phosphoserine + CoA; (9Z,12Z)-octadecadienoyl-CoA + 1-hexadecanoyl-sn-glycero-3-phosphocholine = 1-hexadecanoyl-2-(9Z,12Z-octadecadienoyl)-sn-glycero-3-phosphocholine + CoA; 1-hexadecanoyl-sn-glycero-3-phosphocholine + (9Z)-octadecenoyl-CoA = 1-hexadecanoyl-2-(9Z-octadecenoyl)-sn-glycero-3-phosphocholine + CoA; 1-hexadecanoyl-sn-glycero-3-phosphate + (9Z)-hexadecenoyl-CoA = 1-hexadecanoyl-2-[(9Z)-hexadec-9-enoyl]-sn-glycero-3-phosphate + CoA; 1-hexadecanoyl-sn-glycero-3-phosphate + (9Z)-octadecenoyl-CoA = 1-hexadecanoyl-2-(9Z-octadecenoyl)-sn-glycero-3-phosphate + CoA; a 1-O-(1Z-alkenyl)-sn-glycero-3-phosphocholine + (9Z)-octadecenoyl-CoA = 1-O-(1Z)-alkenyl-2-(9Z)-octadecenoyl-sn-glycero-3-phosphocholine + CoA; a 1-O-(1Z-alkenyl)-sn-glycero-3-phosphoethanolamine + (9Z)-octadecenoyl-CoA = 1-O-(1Z)-alkenyl-2-(9Z)-octadecenoyl-sn-glycero-3-phosphoethanolamine + CoA; 1-octadecanoyl-sn-glycero-3-phosphoethanolamine + (9Z)-octadecenoyl-CoA = 1-octadecanoyl-2-(9Z-octadecenoyl)-sn-glycero-3-phosphoethanolamine + CoA; 1-octadecanoyl-sn-glycero-3-phosphocholine + (9Z)-octadecenoyl-CoA = 1-octadecanoyl-2-(9Z-octadecenoyl)-sn-glycero-3-phosphocholine + CoA; 1-(9Z-octadecenoyl)-sn-glycero-3-phosphoethanolamine + (9Z)-octadecenoyl-CoA = 1,2-di-(9Z-octadecenoyl)-sn-glycero-3-phosphoethanolamine + CoA
- Phospholipase A2 group V (EC 3.1.1.4), 3 proteins: a 1,2-diacyl-sn-glycero-3-phosphocholine + H2O = a 1-acyl-sn-glycero-3-phosphocholine + a fatty acid + H(+); 1-hexadecanoyl-2-(9Z-octadecenoyl)-sn-glycero-3-phosphocholine + H2O = 1-hexadecanoyl-sn-glycero-3-phosphocholine + (9Z)-octadecenoate + H(+); 1-hexadecanoyl-2-(5Z,8Z,11Z,14Z-eicosatetraenoyl)-sn-glycero-3-phosphocholine + H2O = 1-hexadecanoyl-sn-glycero-3-phosphocholine + (5Z,8Z,11Z,14Z)-eicosatetraenoate + H(+); 1-hexadecanoyl-2-(9Z,12Z-octadecadienoyl)-sn-glycero-3-phosphoethanolamine + H2O = 1-hexadecanoyl-sn-glycero-3-phosphoethanolamine + (9Z,12Z)-octadecadienoate + H(+); 1-hexadecanoyl-2-(5Z,8Z,11Z,14Z-eicosatetraenoyl)-sn-glycero-3-phosphoethanolamine + H2O = 1-hexadecanoyl-sn-glycero-3-phosphoethanolamine + (5Z,8Z,11Z,14Z)-eicosatetraenoate + H(+); 1-octadecanoyl-2-(5Z,8Z,11Z,14Z-eicosatetraenoyl)-sn-glycero-3-phospho-(1D-myo-inositol) + H2O = 1-octadecanoyl-sn-glycero-3-phospho-(1D-myo-inositol) + (5Z,8Z,11Z,14Z)-eicosatetraenoate + H(+); 1-hexadecanoyl-2-(9Z-octadecenoyl)-sn-glycero-3-phosphoglycerol + H2O = 1-hexadecanoyl-sn-glycero-3-phosphoglycerol + (9Z)-octadecenoate + H(+); N-hexadecanoyl-1,2-di-(9Z-octadecenoyl)-sn-glycero-3-phosphoethanolamine + H2O = N-hexadecanoyl-1-(9Z-octadecenoyl)-sn-glycero-3-phosphoethanolamine + (9Z)-octadecenoate + H(+); 1'-[1,2-di-(9Z-octadecenoyl)-sn-glycero-3-phospho]-3'-[1-(9Z-octadecenoyl)-sn-glycero-3-phospho]-glycerol + H2O = 1',3'-bis-[1-(9Z-octadecenoyl)-sn-glycero-3-phospho]-glycerol + (9Z)-octadecenoate + H(+); 1',3'-bis[1,2-di-(9Z-octadecenoyl)-sn-glycero-3-phospho]-glycerol + H2O = 1'-[1,2-di-(9Z-octadecenoyl)-sn-glycero-3-phospho]-3'-[1-(9Z-octadecenoyl)-sn-glycero-3-phospho]-glycerol + (9Z)-octadecenoate + H(+)
- Phospholipid phosphatase 5 (EC 3.1.3.4, 3.6.1.75), 3 proteins: a 1,2-diacyl-sn-glycerol 3-diphosphate + H2O = a 1,2-diacyl-sn-glycero-3-phosphate + phosphate + H(+); a 1,2-diacyl-sn-glycero-3-phosphate + H2O = a 1,2-diacyl-sn-glycerol + phosphate; 1,2-dioctanoyl-sn-glycero-3-diphosphate + H2O = 1,2-dioctanoyl-sn-glycero-3-phosphate + phosphate + H(+); 1,2-dioctanoyl-sn-glycero-3-phosphate + H2O = 1,2-dioctanoyl-sn-glycerol + phosphate; 1-(9Z-octadecenoyl)-sn-glycero-3-phosphate + H2O = 1-(9Z-octadecenoyl)-sn-glycerol + phosphate
